Organism: Frankia casuarinae (strain DSM 45818 / CECT 9043 / HFP020203 / CcI3)

Sub-pathway: L-isoleucine from 2-oxobutanoate
Step 2 of 4: Ketol-acid reductoisomerase (NADP(+)), gene ilvC (Francci3_3638), UniProt Q2J6V2, EC 1.1.1.86
  (2R)-2,3-dihydroxy-3-methylbutanoate + NADP(+) = (2S)-2-acetolactate + NADPH + H(+) [RHEA:22068]
  (2R,3R)-2,3-dihydroxy-3-methylpentanoate + NADP(+) = (S)-2-ethyl-2-hydroxy-3-oxobutanoate + NADPH + H(+) [RHEA:13493]
  Cofactors: Mg(2+)
  Evidence for the pathway: by sequence model
Step 3 of 4: Dihydroxy-acid dehydratase, gene ilvD (Francci3_4515), UniProt Q2J4D1, EC 4.2.1.9
  (2R)-2,3-dihydroxy-3-methylbutanoate => 3-methyl-2-oxobutanoate + H2O [RHEA:24809]
  (2R,3R)-2,3-dihydroxy-3-methylpentanoate => (S)-3-methyl-2-oxopentanoate + H2O [RHEA:27694]
  Cofactors: [2Fe-2S] cluster, Mg(2+)
  Function: Functions in the biosynthesis of branched-chain amino acids. Catalyzes the dehydration of (2R,3R)-2,3-dihydroxy-3-methylpentanoate (2,3-dihydroxy-3-methylvalerate) into 2-oxo-3-methylpentanoate (2-oxo-3-methylvalerate) and of (2R)-2,3-dihydroxy-3-methylbutanoate (2,3-dihydroxyisovalerate) into 2-oxo-3-methylbutanoate (2-oxoisovalerate), the penultimate precursor to L-isoleucine and L-valine, respectively.
  Evidence for the pathway: by sequence model

Pathway: L-isoleucine biosynthesis (amino-acid biosynthesis) in Frankia casuarinae (strain DSM 45818 / CECT 9043 / HFP020203 / CcI3).
